Pathway: UMP biosynthesis via salvage pathway
Organism: Pseudomonas aeruginosa (strain UCBPP-PA14)

Class: Pyrimidine metabolism

Sub-pathway: UMP from uracil
Step 1 of 1: Uracil phosphoribosyltransferase, gene upp (PA14_61470), UniProt Q02G28, EC 2.4.2.9
  UMP + diphosphate = 5-phospho-alpha-D-ribose 1-diphosphate + uracil [RHEA:13017]
  Cofactors: Mg(2+)
  Regulation: Allosterically activated by GTP.
  Evidence for the pathway: by sequence model
